acetyl-CoA:cortisol O-acetyltransferase
KEGG reaction R02837

Equation:
Acetyl-CoA + Cortisol <=> CoA + Cortisol 21-acetate

Compounds:
* CoA (C00010, C21H36N7O16P3S)
* Acetyl-CoA (C00024, C23H38N7O17P3S)
* Cortisol (C00735, C21H30O5)
* Cortisol 21-acetate (C02821, C23H32O6)

Substrate-product pairs:
* CoA / Acetyl-CoA (RC00004)
* Cortisol / Cortisol 21-acetate (RC00041)

Enzymes:
* cortisol O-acetyltransferase (EC 2.3.1.27)

Cross-references:
* RHEA: 17076
